Automatic matches of the figure's words to Homo sapiens gene names (unchecked): IRF6, TLR4

Caption: Summary diagram showing the role of TLR4 signaling pathway in the microglia activation induced by maternal LPS exposure leading to ASD-like behavior of offspring. TLR4-deficient mice can protect against ASD-like behavior of offspring by maternal LPS exposure through inhibiting the M1 type polarization and abnormal synaptic pruning of microglia.
Paper: Critical Role of TLR4 on the Microglia Activation Induced by Maternal LPS Exposure Leading to ASD-Like Behavior of Offspring. Lu Xiao, et al. Front Cell Dev Biol. 2021;9:634837. PMC7969707, F8
Pathway figure: Summary diagram showing the role of TLR4 signaling pathway in the microglia activation induced by maternal LPS exposure leading to ASD-like behavior of offspring
